Etofenprox (INN)
KEGG drug D09202

[Properties]
Formula: C25H28O3
Exact mass: 376.2038
Mol weight: 376.49

[Efficacy]
Insecticide

[Classification]
Classification of Japanese OTC drugs > Agents for sanitation > 82 Pesticides

[Comment]
Pyrethroid
Same as: C18410

[Cross-references]
CAS: 80844-07-1
PubChem: 96025882
ChEBI: 39348
LigandBox: D09202
